Possible Homo sapiens genes, matched automatically to the figure's text: GRB2, KRAS, MDM2, AR, CDK4

Paper: PMC4486731
Pathway figure: BRAF gene: From human cancers to developmental syndromes
